# proline-rich protein 7
KEGG ortholog K26520
Symbol: PRR7

[Functional classification]
KEGG Orthology (KO) > Not Included in Pathway or Brite > Unclassified: signaling and cellular processes > Signaling proteins

[Genes in model organisms]
Homo sapiens (human): PRR7
Mus musculus (house mouse): Prr7
Rattus norvegicus (rat): Prr7
Danio rerio (zebrafish): prr7

[Cross-references]
TC: 8.A.202.1

[References]
Hrdinka M et al. PRR7 is a transmembrane adaptor protein expressed in activated T cells involved in regulation of T cell receptor signaling and apoptosis. J Biol Chem 286:19617-29 (2011) PMID:21460222
